EC 2.3.1.43: phosphatidylcholine-sterol O-acyltransferase (BRENDA) (part 2 of 5)
Reaction: phosphatidylcholine + a sterol = 1-acylglycerophosphocholine + a sterol ester

O, K.; Hill, J.S.; Wang, X.; McLeod, R.; Pritchard, P.H. Lecithin:cholesterol acyltransferase: Role of N-linked glycosylation in enzyme function (1993), Biochem. J., 294, 879-884.
Organisms: Homo sapiens
Substrates and products: phosphatidylcholine + sterol -> 1-acylglycerophosphocholine + sterol ester
Source tissue: plasma
Cloning: expression of mutant enzymes in baby hamster kidney cells

Lee, Y.P.; Adimoolam, S.; Liu, M.; Subbaiah, P.V.; Glenn, K.; Jonas, A. Analysis of human lecithin-cholesterol acyltransferase activity by carboxyl-terminal truncation (1997), Biochim. Biophys. Acta, 1344, 250-261.
Organisms: Homo sapiens
Substrates and products: phosphatidylcholine + sterol -> 1-acylglycerophosphocholine + sterol ester
Specific activity: acyltransferase and esterase activities of several truncated recombinant enzymes
Source tissue: plasma
Cloning: expression of truncated enzymes in COS-1 cells

Ayyobi, A.F.; Lacko, A.G.; Murray, K.; Nair, M.; Li, M.; Molhuizen, H.O.F.; Pritchard, P.H. Biochemical and compositional analyses of recombinant lecithin:cholesterol acyltransferase (LCAT) obtained from a hepatic source (2000), Biochim. Biophys. Acta, 1484, 1-13.
Organisms: Homo sapiens
Substrates and products: phosphatidylcholine + sterol -> 1-acylglycerophosphocholine + sterol ester
Activators (+): apolipoprotein A-I (activates recombinant enzymes)
KM: 0.57 mM for cholesterol (recombinant enzyme expressed in baby hamster kidney cells); 0.83 mM for cholesterol (recombinant enzyme expressed in hepatic Mc-7777 cells)
Source tissue: plasma
Post-translational modification: glycoprotein (recombinant enzyme expressed in hepatic Mc-7777 cells has biantennary structure oligosaccharide moieties)
Cloning: expression in baby hamster kidney cells; expression in hepatic Mc-7777 cells
Purification: purification of recombinant enzymes

Davit-Spraul, A.; Therond, P.; Leroy, A.; Palmade-Rieunier, F.; Rousset, C.; Moatti, N.; Legrand, A. Inhibition of lecithin cholesterol acyltransferase by phosphatidylcholine hydroperoxides (1999), FEBS Lett., 447, 106-110.
Organisms: Homo sapiens
Substrates and products: phosphatidylcholine + sterol -> 1-acylglycerophosphocholine + sterol ester
Inhibitors (-): hydroperoxides of lecithin act as competitive inhibitors
Source tissue: plasma

Hida, Y.; Furukawa, Y.; Urano, T.; Kim, H.J.; Kimura, S. Substrate specificity of rat plasma lecithin-cholesterol acyltransferase towards a molecular species of phosphatidylcholine (1993), Biosci. Biotechnol. Biochem., 57, 1111-1114.
Organisms: Homo sapiens, Rattus norvegicus
Protein: rat [Rattus norvegicus]
Substrates and products: symmetrical diacyl phosphatidylcholines are not substrates for human or rat enzymes [Homo sapiens, Rattus norvegicus]; rat enzyme has similar substrate specificity for phosphatidylcholines than human enzyme [Rattus norvegicus]; phosphatidylcholine + sterol -> 1-acylglycerophosphocholine + sterol ester [Homo sapiens, Rattus norvegicus]
Source tissue: plasma [Homo sapiens, Rattus norvegicus]

Calabresi, L.; Franceschini, G.; Burkybile, A.; Jonas, A. Activation of lecithin cholesterol acyltransferase by a disulfide-linked apolipoprotein A-I dimer (1997), Biochem. Biophys. Res. Commun., 232, 345-349.
Organisms: Homo sapiens
Substrates and products: phosphatidylcholine + sterol -> 1-acylglycerophosphocholine + sterol ester
Activators (+): apolipoprotein A-I (a disulfide-linked apoprotein dimer is less effective as activator than apo A-I)

Demeester, N.; Castro, G.; Desrumaux, C.; De Geitere, C.; Fruchart, J.C.; Santens, P.; Mulleners, E.; Engelborghs, S.; De Deyn, P.P.; Vandekerckhove, J.; Rosseneu, M.; Labeur, C. Characterization and functional studies of lipoproteins, lipid transfer proteins, and lecithin:cholesterol acyltransferase in CSF of normal individuals and patients with Alzheimer's disease (2000), J. Lipid Res., 41, 963-974.
Organisms: Homo sapiens
Substrates and products: 1,2-bis-(1-pyrenebutanoyl)-sn-glycero-3-phosphocholine + cholesterol -> cholesteryl-1-pyrenebutyrate + lysophosphatidylcholine (activity assay method based on this reaction); phosphatidylcholine + sterol -> 1-acylglycerophosphocholine + sterol ester
Specific activity: patients with Alzheimer's disease have lower LCAT activity in cerebrospinal fluid

Qu, S.J.; Fan, H.Z.; Blanco-Vaca, F.; Pownall, H.J. Effects of site-directed mutagenesis on the N-glycosylation sites of human lecithin:cholesterol acyltransferase (1993), Biochemistry, 32, 8732-8736.
Organisms: Homo sapiens
Substrates and products: phosphatidylcholine + sterol -> 1-acylglycerophosphocholine + sterol ester
Cloning: expression of mutant enzymes in COS-6 cells

Subbaiah, P.V.; Liu, M.; Paltauf, F. Role of sn-2 acyl group of phosphatidyl choline in determining the positional specificity of lecithin-cholesterol acyltransferase (1994), Biochemistry, 33, 13259-13266.
Organisms: Homo sapiens
Substrates and products: phosphatidylcholine + sterol -> 1-acylglycerophosphocholine + sterol ester (predominant but incomplete specificity for reaction at position 2 of mixed lecithins)

Parks, J.S.; Huggins, K.W.; Gebre, A.K.; Burleson, E.R. Phosphatidylcholine fluidity and structure affect lecithin:cholesterol acyltransferase activity (2000), J. Lipid Res., 41, 546-553.
Organisms: Homo sapiens
Substrates and products: phosphatidylcholine + sterol -> 1-acylglycerophosphocholine + sterol ester
Specific activity: LCAT activity for several phosphatidylcholine analogs with different chain insaturation

Lacko, A.G.; Reason, A.J.; Nuckolls, C.; Kudchodkar, B.J.; Nair, M.P.; Sundarrajan, G.; Pritchard, P.H.; Morris, H.R.; Dell, A. Characterization of recombinant human plasma lecithin: cholesterol acyltransferase (LCAT): N-linked carbohydrate structures and catalytic properties (1998), J. Lipid Res., 39, 807-820.
Organisms: Homo sapiens
Substrates and products: 1,2-bis-(1-pyrenebutanoyl)-sn-glycero-3-phosphocholine + cholesterol -> cholesteryl-1-pyrenebutyrate + lysophosphatidylcholine; phosphatidylcholine + sterol -> 1-acylglycerophosphocholine + sterol ester
KM: 0.14 mM for 1,2-bis-(1-pyrenebutanoyl)-sn-glycero-3-phosphocholine (phospholipase activity); 0.19 mM for 1,2-bis-(1-pyrenebutanoyl)-sn-glycero-3-phosphocholine (phospholipase activity of recombinant enzyme expressed in baby hamster kidney cells); 0.55 mM for 1,2-bis-(1-pyrenebutanoyl)-sn-glycero-3-phosphocholine (phospholipase activity of recombinant enzyme devoid of sialic acid, expressed in baby hamster kidney cells); 7.44 mM for 1,2-bis-(1-pyrenebutanoyl)-sn-glycero-3-phosphocholine; 10.1 mM for 1,2-bis-(1-pyrenebutanoyl)-sn-glycero-3-phosphocholine (recombinant enzyme expressed in baby hamster kidney cells); 20.5 mM for 1,2-bis-(1-pyrenebutanoyl)-sn-glycero-3-phosphocholine (recombinant enzyme devoid of sialic acid, expressed in baby hamster kidney cells)
Post-translational modification: glycoprotein (glycans in recombinant enzyme, expressed in baby hamster kidney cells, have bi- and triantennary structures with or without core fucosylation); glycoprotein (glycans structure determined by mass spectrometry and linkage analysis)

Chisholm, J.W.; Gebre, A.K.; Parks, J.S. Characterization of C-terminal histidine-tagged human recombinant lecithin:cholesterol acyltransferase (1999), J. Lipid Res., 40, 1512-1519.
Organisms: Homo sapiens
Substrates and products: cholesterol + 1-palmitoyl-2-oleoylphosphatidylcholine -> cholesteryl oleate + 1-palmitoylglycerophosphocholine; phosphatidylcholine + sterol -> 1-acylglycerophosphocholine + sterol ester
Specific activity: 0.43 µmol/min/mg (recombinant C-terminal histidine tagged enzyme, similar to plasma enzyme)
Post-translational modification: glycoprotein (a recombinant C-terminal histidine tagged enzyme has similar carbohydrate moieties than the enzyme purified from plasma)
Storage: 4°C, 60 days
Cloning: expression of a C-terminal histidine tagged enzyme in Chinese hamster ovary cells
Purification: purification of a recombinant C-terminal histidine tagged enzyme using a cobalt affinity resin

Jin, L.; Lee, Y.P.; Jonas, A. Biochemical and biophysical characterization of human recombinant lecithin: cholesterol acyltransferase (1997), J. Lipid Res., 38, 1085-1093.
Organisms: Homo sapiens
Substrates and products: phosphatidylcholine + sterol -> 1-acylglycerophosphocholine + sterol ester
Specific activity: recombinant enzyme is half as enzymatically active as plasma LCAT
Post-translational modification: glycoprotein (glycosylation in a recombinant enzyme is more extensive than that of isolated from plasma)
Subunits: x * 73000, recombinant enzyme, SDS-PAGE; x * 49000, denatured and deglycosylated enzyme
Molecular weight: mass spectrometry analysis gives a range from 55700 to 59600; 49000 Da (x * 49000, denatured and deglycosylated enzyme); 73000 Da (x * 73000, recombinant enzyme, SDS-PAGE)
Cloning: expression in Chinese hamster ovary cells, recombinant enzyme is structurally similar to plasma LCAT
Purification: purification of recombinant enzymes

Nair, M.P.; Kudchodkar, B.J.; Pritchard, P.H.; Lacko, A.G. Purification of recombinant lecithin: cholesterol acyltransferase (1997), Protein Expr. Purif., 10, 38-41.
Organisms: Homo sapiens
Substrates and products: phosphatidylcholine + sterol -> 1-acylglycerophosphocholine + sterol ester
Specific activity: 0.001 µmol/min/mg (recombinant enzyme)
Cloning: expression in baby hamster kidney cells
Purification: further purification of a recombinant enzyme using ACA-44 allows to remove a proteoglycan contaminant

Krimbou, L.; Marcil, M.; Davignon, J.; Genest, J.Jr. Interaction of lecithin:cholesterol acyltransferase (LCAT).a2-macroglobulin complex with low density lipoprotein receptor-related protein (LRP). Evidence for an a2-macroglobulin/LRP receptor-mediated system participating in LCAT clearance (2001), J. Biol. Chem., 276, 33241-33248.
Organisms: Homo sapiens
Substrates and products: phosphatidylcholine + sterol -> 1-acylglycerophosphocholine + sterol ester
Inhibitors (-): alpha2-Macroglobulin (association of this protein with LCAT inhibits the activity of LCAT, and may have a role in its catabolism)

Adimoolam, S.; Jin, L.; Grabbe, E.; Shieh, J.J.; Jonas, A. Structural and functional properties of two mutants of lecithin-cholesterol acyltransferase (T123I and N228K) (1998), J. Biol. Chem., 273, 32561-32567.
Organisms: Homo sapiens
Substrates and products: p-nitrophenol butyrate + H2O -> p-nitrophenol + butyric acid (esterase activity); phosphatidylcholine + sterol -> 1-acylglycerophosphocholine + sterol ester
Activators (+): apolipoprotein A-I (the naturally occurring mutant T123I is defective in activation by apo A-I)
KM: Km for two naturally occurring mutant enzymes
Specific activity: activity of the wild-type and two naturally occurring mutant enzymes
Cloning: expression of the naturally occurring mutants T123I and N228K in COS-1 and CHO cells

Hengstschlaeger-Ottnad, E.; Kuchler, K.; Schneider, W.J. Chicken lecithin-cholesterol acyltransferase. Molecular characterization reveals unusual structure and expression pattern (1995), J. Biol. Chem., 270, 26139-26145.
Organisms: Gallus gallus
Protein: LCAT (P53760) (chicken)
Activators (+): apolipoprotein A-I
Source tissue: plasma
Post-translational modification: glycoprotein
Subunits: x * 64000, SDS-PAGE
Molecular weight: 64000 Da (x * 64000, SDS-PAGE)
Purification: partial, using phenyl-Sepharose chromatography

Zhao, Y.; Wang, J.; Gebre, A.K.; Chisholm, J.W.; Parks, J.S. Negative charge at amino acid 149 is the molecular determinant for substrate specificity of lecithin: cholesterol acyltransferase for phosphatidylcholine containing 20-carbon sn-2 fatty acyl chains (2003), Biochemistry, 42, 13941-13949.
Organisms: Homo sapiens
Substrates and products: 1-palmitoyl-2-20:4-sn-glycero-3-phosphocholine + cholesterol -> ?; 1-palmitoyl-2-oleoyl-sn-glycero-3-phosphocholine + cholesterol -> ?; the fatty acid substrate specificity is determined by residues E149, Y292, and W294, enzyme also shows phospholipase A2 activity with the substrates
Specific activity: cholesterol esterification and phospholipase A2 activities of wild-type and mutant enzymes with different substrates, overview
Variants: E149A (site-directed mutagenesis, mutation alters the human enzyme residue to the corresponding residue of the rat sequence, 2.9fold increased cholesteryl ester formation activity, 5.5fold increased phospholipase A2 activity in the mutant compared to the wild-type enzyme); E149A/Y292H/W294F (site-directed mutagenesis, mutation alters the human enzyme residues to the corresponding residues of the rat sequence, increased cholesteryl ester formation activity and phospholipase A2 activity with 1-palmitoyl-2-20:4-sn-glycero-3-phosphocholine, decreased activities with 1-palmitoyl-2-oleoyl-sn-glycero-3-phosphocholine compared to the wild-type enzyme); Y292H/W294F (site-directed mutagenesis, mutation alters the human enzyme residues to the corresponding residues of the rat sequence, 1.4fold increased cholesteryl ester formation activity, 2.8fold increased phospholipase A2 activity in the mutant compared to the wild-type enzyme)
Cloning: transient expression of wild-type and mutant enzymes in COS-1 cells
Purification: recombinant wild-type and mutant enzymes from COS-1 cells
Names used: LCAT; lecithin: cholesterol acyltransferase

Nakamura, Y.; Kotite, L.; Gan, Y.; Spencer, T.A.; Fielding, C.J.; Fielding, P.E. Molecular mechanism of reverse cholesterol transport: reaction of pre-beta-migrating high-density lipoprotein with plasma lecithin/cholesterol acyltransferase (2004), Biochemistry, 43, 14811-14820.
Organisms: Homo sapiens
Natural substrates and products: enzyme forms higher aggregates with HDL and apolipoprotein A-I in plasma, esterification of cholesterol and binding to cholesteryl ester transfer protein are required for reverse cholesterol transport from peripheral cells to plasma
Activators (+): apolipoprotein A-I (distribution in HDL, overview)
Inhibitors (-): 4-(2-aminoethyl)benzenesulfonylfluoride (complete inhibition at 10 mM of the activity in plasma); cholesteryl ester transfer protein (56% inhibition of the activity in plasma); DTNB (83% inhibition at 1.4 mM of the activity in plasma)
Source tissue: plasma
Subunits: x * 67000, native enzyme, SDS-PAGE
Molecular weight: enzyme forms higher aggregates with HDL and apolipoprotein A-I in plasma, overview; 67000 Da (x * 67000, native enzyme, SDS-PAGE)
Temperature optimum: 37 °C (assay at)
Names used: LCAT; lecithin/cholesterol acyltransferase

Alexander, E.T.; Bhat, S.; Thomas, M.J.; Weinberg, R.B.; Cook, V.R.; Bharadwaj, M.S.; Sorci-Thomas, M. Apolipoprotein A-I helix 6 negatively charged residues attenuate lecithin-cholesterol acyltransferase (LCAT) reactivity (2005), Biochemistry, 44, 5409-5419.
Organisms: Homo sapiens
Substrates and products: 1-palmitoyl-2-oleoyl-sn-glycero-3-phosphocholine + cholesterol -> ? (cholesterol in HDL of 80 and 93 A, the latter gives a 12fold higher activity with recombinant His-tagged enzyme); 1-palmitoyl-2-oleoyl-sn-glycero-3-phosphoserine + cholesterol -> ?; the enzyme activity is largely influenced by HDL particle size and negative net charge of the cofactor apolipoprotein A-I, overview
Activators (+): apolipoprotein A-I (principal apolipoprotein of HDL, activates the enzyme, the negative net charge of the protein is important for function in interaction with the enzyme, mutation of the negative charges to uncharged, or mutational doubling of the negatively charged residues, overview)
KM: 0.0006 mM for 1-palmitoyl-2-oleoyl-sn-glycero-3-phosphocholine (pH 7.4, 37°C, recombinant wild-type enzyme with mutant A154D/A158D/T161D/A164D apolipoprotein A-I, HDL with a surface charge of -11.3 mV); 0.001 mM for 1-palmitoyl-2-oleoyl-sn-glycero-3-phosphocholine (pH 7.4, 37°C, recombinant wild-type enzyme with wild-type apolipoprotein A-I, HDL with a surface charge of -8.2 mV)
Specific activity: activity with 80 and 93 A HDL particles, and with wild-type and different mutant of apolipoprotein A-I, overview
pH optimum: 7.4 (assay at)
Temperature optimum: 37 °C (assay at)
Names used: LCAT; lecithin-cholesterol acyltransferase

Hoang, A.; Huang, W.; Sasaki, J.; Sviridov, D. Natural mutations of apolipoprotein A-I impairing activation of lecithin:cholesterol acyltransferase (2003), Biochim. Biophys. Acta, 1631, 72-76.
Organisms: Homo sapiens
Natural substrates and products: phosphatidylcholine + cholesterol -> 1-acylglycerophosphocholine + cholesteryl ester (the enzyme is responsible for esterification of cholesterol in high density lipoprotein HDL to prevent diffusion of cholesterol back to the cell)
Substrates and products: the substrates are present in a ratio of 100:10:1 for phosphatidylcholine, cholesterol, and apolipoprotein A-I in the assay mixture; phosphatidylcholine + cholesterol -> 1-acylglycerophosphocholine + cholesteryl ester
Activators (+): apolipoprotein A-I (principal apolipoprotein of HDL, activates the enzyme, mutations of the activation site residues 110-160 of the apolipoprotein, responsible for activation, lead to loss of the activation activity, e.g. mutations A95D, Y100H, E110K, V156E, and H162Q of the protein)
KM: kinetics in presence of wild-type apolipoprotein A-I and different mutants of apolipoprotein A-I
Localisation: extracellular
Source tissue: plasma
pH optimum: 7.4 (assay at)
Temperature optimum: 37 °C (assay at)
Names used: lecithin:cholesterol acyltransferase

Vickaryous, N.K.; Teh, E.M.; Stewart, B.; Dolphin, P.J.; Too, C.K.; McLeod, R.S. Deletion of N-terminal amino acids from human lecithin:cholesterol acyltransferase differentially affects enzyme activity toward alpha- and beta-substrate lipoproteins (2003), Biochim. Biophys. Acta, 1646, 164-172.
Organisms: Homo sapiens
Reaction and mechanism: phosphatidylcholine + a sterol = 1-acylglycerophosphocholine + a sterol ester (structure-function analysis via 3D-modeling of the core and catalytic site of the enzyme)
Natural substrates and products: phosphatidylcholine + cholesterol -> 1-acylglycerophosphocholine + cholesteryl ester (esterification of plasma cholesterol in HDL via alpha-enzyme activity, and of plasma cholesterol in LDL via beta-enzyme activity)
Substrates and products: substrate binding study of wild-type and mutant enzymes; phosphatidylcholine + cholesterol -> 1-acylglycerophosphocholine + cholesteryl ester
Activators (+): apolipoprotein A-I
Localisation: extracellular
Source tissue: plasma
Post-translational modification: glycoprotein
Variants: deletion of the first residue of the enzyme's N-terminus lead to 95% reduced alpha-enzyme activity and slightly increased beta-enzyme activity, deletion of the first 2 residues lead to abolished alpha-enzyme activity and reduced beta-enzyme activity, respectively, but the mutant enzymes are still able to bind the substrates, mutants with deletion of 3-5 N-terminal residues show no alpha-enzyme activity and residual or no beta-enzyme activity, overview
Subunits: x * 67000, about, recombinant fully glycosylated wild-type enzyme, SDS-PAGE
Molecular weight: 67000 Da (x * 67000, about, recombinant fully glycosylated wild-type enzyme, SDS-PAGE)
pH optimum: 8 (assay at)
Temperature optimum: 37 °C (assay at)
Cloning: expression of wild-type enzyme and N-terminally truncated enzymes in COS-7 cells, secretion to the cell culture
Names used: LCAT; lecithin:cholesterol acyltransferase

Lima, V.L.M.; Coelho, L.C.B.B.; Kennedy, J.F.; Owen, J.S.; Dolphin, P.J. Lecithin-cholesterol acyltransferase (LCAT) as a plasma glycoprotein: an overview (2004), Carbohydr. Polym., 55, 179-191.
Organisms: Homo sapiens
Reaction and mechanism: phosphatidylcholine + a sterol = 1-acylglycerophosphocholine + a sterol ester (reaction mechanism, His377, Asp345, and Ser181 form the catalytic triad)
Natural substrates and products: phosphatidylcholine + cholesterol -> 3-acylglycerophosphocholine + ? (isozyme abnormality cause hepatosplenic schistosomiasis mansoni, important in lipoprotein metabolism and cholesterol transport, cholesterol is trapped in the HDL particles, enzyme transfers a long-chain fatty acyl residue from the sn-2 position of phosphatidylcholine, i.e. lecithin, to the 3-beta-hydroxyl group of cholesterol producing lysophosphatidylcholine or lysolecithin and cholesteryl ester, predominantly on HDL containing the activator apolipoprotein A-I)
Substrates and products: the enzyme accepts a variety of acceptor substrates including sterols and several other alcohols, at high lysophosphatidylcholine concentrations the enzyme catalyzes the reverse reaction producing lecithin on LDL, i.e. exhibiting lysolecithin acyltransferase activity, in absence of an appropriate sterol acceptor, the enzyme exhibits phospholipase A2 or esterase activity liberating free fatty acids; phosphatidylcholine + cholesterol -> lysolecithin + cholesteryl ester (enzyme transfers a long-chain fatty acyl residue from the sn-2 position of phosphatidylcholine, i.e. lecithin, to the 3-beta-hydroxyl group of cholesterol producing lysophosphatidylcholine or lysolecithin and cholesteryl ester, predominantly on HDL containing the activator apolipoprotein A-I); phosphatidylcholine + cholesterol -> lysophosphatidylcholine + cholesteryl ester (enzyme transfers a long-chain fatty acyl residue from the sn-2 position of phosphatidylcholine, i.e. lecithin, to the 3-beta-hydroxyl group of cholesterol producing lysophosphatidylcholine or lysolecithin and cholesteryl ester, predominantly on HDL containing the activator apolipoprotein A-I)
Activators (+): apolipoprotein A-I (glycosylated, the alpha-helix formed by residues 143-165 is essential for full activation activity)
Localisation: extracellular (enzyme is secreted into the plasma)
Source tissue: brain; liver (secretion from to plasma); plasma (at least 6 plasma isozymes); testis
Post-translational modification: glycoprotein (analysis of glycosylation pattern, glycosylation e.g. at residues Asn20, Asn84, and Asn272, modification of the glycan side chains by use of drugs and by other enzymes, physiological function, glycosylation pattern of the recombinant enzymes differs from the wild-type, overview)
Subunits: x * 65000-68000, glycosylated protein, SDS-PAGE, x * 47000, deglycosylated enzyme, SDS-PAGE, x * 47089, sequence calculation
Molecular weight: 47000 Da (x * 65000-68000, glycosylated protein, SDS-PAGE, x * 47000, deglycosylated enzyme, SDS-PAGE, x * 47089, sequence calculation); 47089 Da (x * 65000-68000, glycosylated protein, SDS-PAGE, x * 47000, deglycosylated enzyme, SDS-PAGE, x * 47089, sequence calculation)
pI: 3.9-4.8 (plasma isozymes)
Cloning: stable expression in CHO cells, expression in insect cells via baculovirus infection, glycosylation pattern of the recombinant enzymes differs from the wild-type, overview
Names used: LCAT; lecithin-cholesterol acyltransferase

Temel, R.E.; Gebre, A.K.; Parks, J.S.; Rudel, L.L. Compared with acyl-CoA:cholesterol O-acyltransferase (ACAT) 1 and lecithin:cholesterol acyltransferase, ACAT2 displays the greatest capacity to differentiate cholesterol from sitosterol (2003), J. Biol. Chem., 278, 47594-47601.
Organisms: Homo sapiens
Substrates and products: phosphatidylcholine + cholesterol -> 1-acylglycerophosphocholine + cholesteryl ester (purified recombinant enzyme); phosphatidylcholine + sitosterol -> 1-acylglycerophosphocholine + sitosteryl ester (purified recombinant enzyme)
Specific activity: 0.402 µmol/min/mg (purified recombinant enzyme, substrate cholesterol); 0.42 µmol/min/mg (purified recombinant enzyme, substrate sitosterol)
Names used: LCAT; lecithin:cholesterol acyltransferase

Lane, S.B.; Tchedre, K.T.; Nair, M.P.; Thigpen, A.E.; Lacko, A.G. Characterization of lecithin:cholesterol acyltransferase expressed in a human lung cell line (2004), Protein Expr. Purif., 36, 157-164.
Organisms: Homo sapiens
Protein: LCAT (P04180)
Natural substrates and products: enzyme deficiency can cause corneal opacity, proteinuria, anemia, and kidney failure; phosphatidylcholine + cholesterol -> 1-acylglycerophosphocholine + cholesteryl ester
Substrates and products: 1,2-bis[4-(1-pyreno)butanoyl]-sn-glycero-3-phosphocholine + cholesterol -> ? (fluorescent substrate assay)
Activators (+): apolipoprotein A-I
KM: 0.00056 mM for 1,2-bis[4-(1-pyreno)butanoyl]-sn-glycero-3-phosphocholine (fluorescent assay, pH 7.4, 25°C, recombinant enzyme); 0.0006 mM for phosphatidylcholine (radioassay, pH 7.4, 37°C, recombinant enzyme)
Specific activity: activities produced by different lung cell clones expressing the enzyme
Localisation: extracellular
Source tissue: liver; plasma
Post-translational modification: glycoprotein (analysis of sugar composition, overview)
Subunits: x * 64000, recombinant glycosylated enzyme, SDS-PAGE, x * 44000, recombinant deglycosylated enzyme, SDS-PAGE
Molecular weight: 44000 Da (x * 64000, recombinant glycosylated enzyme, SDS-PAGE, x * 44000, recombinant deglycosylated enzyme, SDS-PAGE); 64000 Da (x * 64000, recombinant glycosylated enzyme, SDS-PAGE, x * 44000, recombinant deglycosylated enzyme, SDS-PAGE)
Cloning: optimization of expression in human lung cell line H1299, enzyme is secreted to the culture medium
Purification: recombinant enzyme from human lung cell line H1299 culture medium
Application: medicine (the recombinant enzyme is utilized for enzyme replacement therapy in case of congenital enzyme deficiency)
Names used: LCAT; lecithin:cholesterol acyltransferase

Idzior-Walus, B.; Sieradzki, J.; Kostner, G.; Ma?ecki, M.T.; Klupa, T.; Weso?owska, T.; Rostworowski, W.; Hartwich, J.; Walu?, M.; Kie?, A.D.; Naruszewicz, M. Familial lecithin-cholesterol acyltransferase deficiency: biochemical characteristics and molecular analysis of a new LCAT mutation in a Polish family (2006), Atherosclerosis, 185, 413-420.
Organisms: Homo sapiens
Natural substrates and products: the rare enzyme genetic disorder, familial LCAT deficiency, leads to altered plasma lipid and lipoprotein levels, corneal opacities and proteinuria with renal failure, phenotype analysis, overview; phosphatidylcholine + cholesterol -> 1-acylglycerophosphocholine + cholesteryl ester
Localisation: extracellular
Source tissue: plasma
Variants: V309M (naturally occuring mutation in exon 6, the rare enzyme genetic disorder, familial LCAT deficiency, leads to corneal opacities and proteinuria with renal failure, phenotype analysis of a Polish family, the patients show 10% of control enzyme activity and highly reduced enzyme concentrations, low total HDL-cholesterol and cholesteryl ester concentrations, decreased apo AI and apo AII serum levels, low LDL-cholesterol and apoB and Lp levels, and increased oleate/linoleate ratios, in cholestryl esters, phenotype, overview)
Temperature optimum: 37 °C (assay at)
Names used: LCAT; lecithin-cholesterol acyltransferase

Zhao, Y.; Thorngate, F.E.; Weisgraber, K.H.; Williams, D.L.; Parks, J.S. Apolipoprotein E is the major physiological activator of lecithin-cholesterol acyltransferase (LCAT) on apolipoprotein B lipoproteins (2005), Biochemistry, 44, 1013-1025.
Organisms: Mus musculus, Mus musculus C57BL/6
Protein: C57BL/6 mice [Mus musculus, Mus musculus C57BL/6]
Natural substrates and products: phosphatidylcholine + cholesterol -> 1-acylglycerophosphocholine + cholesteryl ester (LCAT contributes significantly to the apoB lipoprotein cholesteryl ester pool, enzyme role in lipid and lipoprotein metabolism in plasma, detailed overview) [Mus musculus, Mus musculus C57BL/6]
Substrates and products: 1-palmitoyl-2-oleoyl-sn-glycero-3-phosphocholine + cholesterol -> 1-palmitoyl-sn-glycero-3-phosphocholine + cholesteryl oleate (in presence of apoA-I lipoprotein) [Mus musculus, Mus musculus C57BL/6]; phosphatidylcholine + cholesterol -> 1-acylglycerophosphocholine + cholesteryl ester (activity with apoB lipoprotein, overview) [Mus musculus, Mus musculus C57BL/6]
Activators (+): apolipoprotein A-I (activation level depends on the substrate, overview) [Mus musculus]; apolipoprotein E (activation level depends on the substrate, overview) [Mus musculus]
Localisation: extracellular [Mus musculus]
Source tissue: plasma [Mus musculus]
Variants: mice deficient in apo A-I and especially in apoE lipoproteins show reduced plasma enzyme activity, overview [Mus musculus]
Temperature optimum: 37 °C (assay at) [Mus musculus]
Cloning: expression of C-terminally His6-tagged LCAT in CHO cells [Mus musculus]
Names used: LCAT [Mus musculus]; lecithin-cholesterol acyltransferase [Mus musculus]

Subbaiah, P.V.; Horvath, P.; Achar, S.B. Regulation of the activity and fatty acid specificity of lecithin-cholesterol acyltransferase by sphingomyelin and its metabolites, ceramide and ceramide phosphate (2006), Biochemistry, 45, 5029-5038.
Organisms: Homo sapiens
Natural substrates and products: the activity and fatty acid specificity of LCAT may be altered during the inflammatory response; phosphatidylcholine + cholesterol -> 1-acylglycerophosphocholine + cholesteryl ester
Substrates and products: fatty acid specificity of LCAT, overview; phosphatidylcholine + cholesterol -> 1-acylglycerophosphocholine + cholesteryl ester (proteoliposome substrates)
Activators (+): ceramide (30% activation, stimulation of synthesis of 20:4 cholesteryl ester and 18:2 cholesteryl ester, but not of 16:0 cholesteryl ester, a phosphocholine ether matrix abolishes the activation effect)
Inhibitors (-): ceramide phosphate (stronger physiologic inhibitory effect compared to sphingomyelin); no inhibition by ceramide; sphingomyelin (physiologic inhibitor, ceramide protects partially)
Localisation: extracellular
Source tissue: plasma
pH optimum: 7.4 (assay at)
Temperature optimum: 37 °C (assay at)
Stability: the purified enzyme is instable
Purification: native enzyme from plasma
Names used: LCAT; lecithin-cholesterol acyltransferase

Kassai, A.; Illyes, L.; Mirdamadi, H.Z.; Seres, I.; Kalmar, T.; Audikovszky, M.; Paragh, G. The effect of atorvastatin therapy on lecithin:cholesterol acyltransferase, cholesteryl ester transfer protein and the antioxidant paraoxonase (2007), Clin. Biochem., 40, 1-5.
Organisms: Homo sapiens
Natural substrates and products: the enzyme is involved in development of atherosclerosis
Activators (+): atorvastatin (significant increase in serum LCAT activity in patients with hyperlipoproteinemia during atorvastatin therapy for 3 months, overview)
Names used: LCAT; lecithin:cholesterol acyltransferase

Bender, B.U.; Quaschning, T.; Neumann, H.P.; Schmidt, D.; Kraemer-Guth, A. A novel frameshift mutation of the lecithin:cholesterol acyltransferase (LCAT) gene associated with renal failure in familial LCAT deficiency (2007), Clin. Chem. Lab. Med., 45, 483-486.
Organisms: Homo sapiens
Natural substrates and products: a frameshift mutation of the LCAT gene is associated with renal failure with proteinuria, corneal opacity, and anemia in familial LCAT deficiency
Variants: a frameshift mutation, insertion of an adenine identified at codon 178 generating a Tsp 509 I restriction site, s AATT, in exon 5 of the LCAT gene is associated with renal failure with proteinuria, corneal opacity, and anemia in familial LCAT deficiency
Names used: LCAT; lecithin:cholesterol acyltransferase

Nobecourt, E.; Davies, M.J.; Brown, B.E.; Curtiss, L.K.; Bonnet, D.J.; Charlton, F.; Januszewski, A.S.; Jenkins, A.J.; Barter, P.J.; Rye, K.A. The impact of glycation on apolipoprotein A-I structure and its ability to activate lecithin:cholesterol acyltransferase (2007), Diabetologia, 50, 643-653.
Organisms: Homo sapiens
Natural substrates and products: key enzyme in reverse cholesterol transport
Activators (+): apolipoprotein A-I (glycation affects the structure of apoA-I and its ability to activate the enzyme)
Inhibitors (-): glycated discoidal (A-I)rHDL (after modification of lipid-free apoA-I arginine, lysine and tryptophan residues by glucose); unesterified cholesterol-(apo lipoprotein A-I-)HDL (the unesterified cholesterol is deuterium-labeled)
Ki: inhibition kinetics
Localisation: extracellular
Source tissue: plasma
Temperature optimum: 37 °C (assay at)
Purification: native enzyme from plasma to homogeneity
Names used: LCAT; lecithin:cholesterol acyltransferase